Organism: Homo sapiens
Source: iPTMnet

Substrates (phosphorylation sites) (2):
- NFKBIA (NFKB inhibitor alpha): Y42 (UniProt); PMID 8797825
- ESR1 (estrogen receptor 1): Y537 (UniProt); PMID 7539106

Enzyme: Tyr-kinases
